MNXR121082: reaction in the MetaNetX namespace

Reaction: NADH (MNXM10) + H(+) (MNXM1) + 3-Hydroxy-3-methylbutan-2-one (MNXM61830) = 2-methyl-butan-2,3-diol (MNXM164151) + NAD(+) (MNXM8)
Mass and charge balanced.
Compounds:
- NADH (MNXM10; chebi:57945), C21H27N7O14P2, charge -2, SMILES NC(=O)C1=CN([C@@H]2O[C@H](COP(=O)([O-])OP(=O)([O-])OC[C@H]3O[C@@H](N4C=NC5=C4N=CN=C5N)[C@H](O)[C@@H]3O)[C@@H](O)[C@H]2O)C=CC1
- H(+) (MNXM1; mnx:PROTON), H, charge 1, SMILES [H+]
- 3-Hydroxy-3-methylbutan-2-one (MNXM61830; chebi:179407), C5H10O2, charge 0, SMILES CC(=O)C(C)(C)O
- 2-methyl-butan-2,3-diol (MNXM164151; metacycM:CPD-19086), C5H12O2, charge 0, SMILES CC(O)C(C)(C)O
- NAD(+) (MNXM8; chebi:57540), C21H26N7O14P2, charge -1, SMILES NC(=O)C1=CC=C[N+]([C@@H]2O[C@H](COP(=O)([O-])OP(=O)([O-])OC[C@H]3O[C@@H](N4C=NC5=C4N=CN=C5N)[C@H](O)[C@@H]3O)[C@@H](O)[C@H]2O)=C1
EC numbers: 1.1.1

The same reaction in each source database:
- MetaCyc RXN-17669: 2-methyl-butan-2,3-diol + NAD+ = methylacetoin + NADH + H+
- ModelSEED rxn43473: NAD + 2-methyl-butan-2,3-diol = NADH + H+ + methylacetoin
